Pathway figure: Current Understanding of IL-37 in Human Health and Disease
Paper: Current Understanding of IL-37 in Human Health and Disease. Zhangci Su, et al. Front Immunol. 2021;12:696605. PMC8267878, F5
Text mining of the figure suggests these Homo sapiens genes: RUNX2, RAC1, CCL3, CCL20, WNT5A

Caption: Suppression of cancer by IL-37. IL-37 can induce an antiangiogenic effect on tumor by increasing the expression of antiangiogenic factors and reducing that of pro-angiogenic factors, MMP 2, MMP9 and vascular endothelial growth factor. Moreover, IL-37 can inhibit migration and invasion of the tumor by suppressing M2 polarization of tumor-associated macrophages, activation of Rac1, and expression of runt related transcription factor 2. Furthermore, IL-37 can inhibit tumor progression by promoting RNA m6A methylation, secretion of CCL3 and CCL20, and anti-tumor effect of T lymphocytes and inhibiting Wnt5a/5b pathway and pro-inflammatory cytokine production. Thus, IL-37 exerts inhibitory effects on tumor angiogenesis, migration and progression.
